MNXR160347: Delta 5 desaturase (18:1(9Z)/20:4(5z,8Z,11Z,14Z))(PC sn-2)

Reaction: Phosphatidylcholine(18:1(9Z)/20:3(8Z,11Z,14Z)) (MNXM1093771) + 2 Ferrocytochrome b5 (MNXM726614) + O2 (MNXM735438) = Phosphatidylcholine(18:1(9Z)/20:4(5Z,8Z,11Z,14Z)) (MNXM1093772) + 2 Ferricytochrome b5 (MNXM726596) + 2 H2O (WATER)
Not balanced or not checked.
Compounds:
- Phosphatidylcholine(18:1(9Z)/20:3(8Z,11Z,14Z)) (MNXM1093771; biggM:pc1819Z203n6)
- Ferrocytochrome b5 (MNXM726614; biggM:focytb5)
- O2 (MNXM735438; chebi:15379), O2, charge 0, SMILES O=O
- Phosphatidylcholine(18:1(9Z)/20:4(5Z,8Z,11Z,14Z)) (MNXM1093772; biggM:pc1819Z204n6)
- Ferricytochrome b5 (MNXM726596; biggM:ficytb5)
- H2O (WATER; mnx:WATER), H2O, charge 0, SMILES [H]O[H]

The same reaction in each source database:
- BiGG PCD5DS_OLE_ARA_sn2_c (Delta 5 desaturase (18:1(9Z)/20:4(5z,8Z,11Z,14Z))(PC sn-2)): 2 H2O H2O + 2 Ferricytochrome b5 + Phosphatidylcholine(18:1(9Z)/20:4(5Z,8Z,11Z,14Z)) = 2 H+ + O2 O2 + 2 Ferrocytochrome b5 + Phosphatidylcholine(18:1(9Z)/20:3(8Z,11Z,14Z))
